CK1 (Casein kinase 1 isozymes)
Signalling relations curated in SPIKE. Organism: Homo sapiens.

Family with members: CSNK1A1, CSNK1A1L, CSNK1D, CSNK1E, CSNK1G1, CSNK1G2, CSNK1G3
Downstream: CK1 activates (+) CREB1 by phosphorylation [Shanware 2007, PMID 17209043] [Shanware 2010, PMID 20730097]
Downstream: CK1 activates (+) LRP6 by phosphorylation [Niehrs 2010, PMID 20229235]
Downstream: CK1 inhibits (-) CREB1 by phosphorylation [Shanware 2010, PMID 20730097]
Downstream: CK1 inhibits (-) ATF1 by phosphorylation [Shanware 2010, PMID 20730097]
Interacts with: DVL1 [PMID 10517632, 16965538]